Cetuximab Action Pathway (SMP0000474, PW000253)

Organism: Homo sapiens
Category: Metabolite Pathway / Drug Action

Description
Cetuximab is an anti-EGFR drug used in the treatment of some cancers. EGFR is linked multiple signalling pathways involved in tumour growth and angiogenesis such as the Ras/Raf pathway and the PI3K/Akt pathways. These pathways ultimately lead to the activation of transcription factors such as Jun, Fos, and Myc, as well as cyclin D1, which stimulates cell growth and mitosis. Uncontrolled cell growth and mitosis leads to cancer. Cetuximab acts as an anticancer drug by binding to the extracellular domain of the EGFR and preventing its activation by epidermal growth factor. This in turn inhibits downstream signalling and prevents tumour growth.

Regulation
Inhibition (-): Epidermal growth factor receptor (EGFR); Cetuximab [Cell Membrane]; Cetuximab inhibition of Epidermal growth factor receptor

Linked pathways
Cetuximab inhibition of Epidermal growth factor receptor

Proteins
Cetuximab; Epidermal growth factor receptor (EGFR, P00533)

References
PMID 20127143, PMID 20130423, PMID 9103388, PMID 11161793, PMID 3138233